A KEGG ortholog group

[Diseases]
- Spermatogenic failure (H01282)

[Functional classification]
- KEGG Orthology (KO) > Brite Hierarchies > Protein families: signaling and cellular processes > Cilium and associated proteins
- Cilium and associated proteins > Motile cilia and associated proteins > Sperm associated proteins

Name of this ortholog: actin-like protein 9
KEGG ortholog K27902
Symbol: ACTL9

[Genes in model organisms]
- Homo sapiens (human): ACTL9
- Mus musculus (house mouse): Actl9
- Rattus norvegicus (rat): Actl9

[Cross-references]
- GO: 0098973

[References]
- Dai J et al. Homozygous pathogenic variants in ACTL9 cause fertilization failure and male infertility in humans and mice. Am J Hum Genet 108:469-481 (2021) doi:10.1016/j.ajhg.2021.02.004
